# Notch proteolytic activation
KEGG network element N01478, Homo sapiens
Type: Reference

Definition
NOTCH -- ADAM17 >> (PSEN+PSENEN+NCSTN+APH1) -> NICD

Steps
Step 1: NOTCH (NOTCH1, NOTCH2, NOTCH3, NOTCH4) is converted or moved to NICD (Notch intracellular domain) by ADAM17, then (PSEN+PSENEN+NCSTN+APH1) ((PSEN1, PSEN2)+PSENEN+NCSTN+(APH1A, APH1B)).

Metabolites
Notch intracellular domain (C22528)

Genes
NOTCH1; notch receptor 1 (GeneID 4851)
NOTCH2; notch receptor 2 (GeneID 4853)
NOTCH3; notch receptor 3 (GeneID 4854)
NOTCH4; notch receptor 4 (GeneID 4855)
ADAM17; ADAM metallopeptidase domain 17 (GeneID 6868)
PSEN1; presenilin 1 (GeneID 5663)
PSEN2; presenilin 2 (GeneID 5664)
PSENEN; presenilin enhancer, gamma-secretase subunit (GeneID 55851)
NCSTN; nicastrin (GeneID 23385)
APH1A; aph-1 homolog A, gamma-secretase subunit (GeneID 51107)
APH1B; aph-1 homolog B, gamma-secretase subunit (GeneID 83464)

Network maps
NOTCH signaling (nt06511)

Pathways
Notch signaling pathway (hsa04330)

References
Ranganathan P et al. Notch signalling in solid tumours: a little bit of everything but not all the time. Nat Rev Cancer 11:338-51 (2011) doi:10.1038/nrc3035
Kopan R and Ilagan MX. The canonical Notch signaling pathway: unfolding the activation mechanism. Cell 137:216-33 (2009) doi:10.1016/j.cell.2009.03.045
Hori K et al. Notch signaling at a glance. J Cell Sci 126:2135-40 (2013) doi:10.1242/jcs.127308
Bray SJ. Notch signalling: a simple pathway becomes complex. Nat Rev Mol Cell Biol 7:678-89 (2006) doi:10.1038/nrm2009
